slc20
Organism: Homo sapiens
Source: Surfaceome, functional category of intercellular communication
Parent category: transporter

Members (1):
1. SLC20A2